Decrease, Global DNA methylation leads to Decrease, Heritable DNA methylation (F3)
Key event relationship 2110, AOP-Wiki
Upstream event: Decrease, Global DNA methylation
Downstream event: Decrease, Heritable DNA methylation (F3)

Part of:
- DNA methyltransferase inhibition leading to transgenerational effects (1) (AOP 340)
- DNA methyltransferase inhibition leading to transgenerational effects (2) (AOP 341)